YPR003C (SGD:S000006207)
Organism: Saccharomyces cerevisiae S288C
Type: Gene Ontology causal activity model

Annotated activities:
- YPR003C has no recorded biological process [GO_REF:0000015]
- YPR003C has no recorded molecular function [GO_REF:0000015]
Other statements:
- YPR003C (located in endoplasmic reticulum) [PMID 14562095]